RBCK1 mutation
KEGG variant 10616v1, Homo sapiens
Type: Loss of function
Gene: RBCK1  ranBP-type and C3HC4-type zinc finger-containing protein 1 isoform 2

## Variations
- mutations; OmimVar: 610924

## Networks
- TNF signaling (nt06516)

## Diseases
- Polyglucosan body myopathy (H01744)

## References
- Manthiram K et al. The monogenic autoinflammatory diseases define new pathways in human innate immunity and inflammation. Nat Immunol 18:832-842 (2017) PMID:28722725
- Aksentijevich I and Zhou Q. NF-kappaB Pathway in Autoinflammatory Diseases: Dysregulation of Protein Modifications by Ubiquitin Defines a New Category of Autoinflammatory Diseases. Front Immunol 8:399 (2017) PMID:28469620
